Organism: Saccharomyces cerevisiae S288C
EC: 3.1.3.48
General function: regulation of sporulation
Specific function: Major phosphatase responsible with PTP3 for tyrosine dephosphorylation of MAP kinase HOG1 to inactivate its activity. May also be involved in the regulation of MAP kinase FUS3. May be implicated in the ubiquitin-mediated protein degradation.

Pathways
Stress-activated signalling pathways: cell wall stress test 1 (PW007861); Stress-activated signalling pathways: high osmolarity test 1 (PW002773); Stress-activated signalling pathways: low osmolarity (PW002515); Stress-activated signalling pathways: pheromone stress test 1 (PW012843); Stress-activated signalling pathways: starvation test 1 (PW003483)

Gene Ontology
Function: inactivation of MAPK activity involved in cell wall organization or biogenesis; inactivation of MAPK activity involved in osmosensory signaling pathway; regulation of sporulation; nucleus; cytoplasm; regulation of protein localization; protein tyrosine phosphatase activity; protein dephosphorylation

Protein: Tyrosine-protein phosphatase 2 (PTP2, YOR208W, UniProt P29461); also called Protein-tyrosine phosphatase 2, PTPase 2